Regulon: NrdR regulon
Species: Actinobacillus succinogenes 130Z
Database: RegPrecise 3
Biological process: Deoxyribonucleotide biosynthesis
Effector: Deoxyribonucleotides
Regulator family: NrdR
Regulator locus tag: Asuc_1367
Regulog: NrdR - Pasteurellales
Regulator type: Transcription factor
Regulation mode: repressor
Size: 4 genes in 2 operons
Method: comparative genomics reconstruction; positions are relative to the first gene's start codon

Regulated operons:
Operon nrdA
  Sites: ACCCACTATCTTGTAG at -64 (score 4.5); AATCTATATATTGTGT at -33 (score 5.2)
  nrdA (Asuc_1466): Ribonucleotide reductase of class Ia (aerobic), alpha subunit (EC 1.17.4.1)
Operon nrdD-Asuc_1408-nrdG
  Sites: ACACAATATCTTGTGG at -139 (score 5.5); GATCTATATATAGTAT at -54 (score 4.6); ACACTACATATAGGTG at -22 (score 4.7)
  nrdD (Asuc_1407): Ribonucleotide reductase of class III (anaerobic), large subunit (EC 1.17.4.2)
  Asuc_1408: hypothetical protein
  nrdG (Asuc_1409): Ribonucleotide reductase of class III (anaerobic), activating protein (EC 1.97.1.4)
